Caption: The synthesis pathways of short-chain fatty acids (SCFA) and the primary role in carbohydrate and lipid metabolism. The microbial transformation of dietary fiber in the hindgut leads to the synthesis of the SCFA (mainly acetate, propionate and butyrate). The acetate is produced from pyruvate by the acetyl-coenzyme A (CoA) or W-L pathway. Propionate is formed from deoxyhexose via the propanediol pathway or from phosphoenolpyruvate via the succinate pathway or the acrylate pathway. Butyric acid is produced by synthesizing two molecules of acetyl-CoA to yield acetyl-CoA, then converted to butyryl-CoA by β-hydroxybutyryl-CoA and crotonyl-CoA. PST = phosphotransacetylase; AK = acetokinase; W-L = Wood-Ljungdahl; ME-COA = methylmalonyl-CoA; PO = pyruvic oxidase; PT = phosphotransferase; BK = butyrate kinase; TCA = tricarboxylic acid cycle; MVA = mevalonic acid; β-HBA = β-hydroxybutyric acid; HMG-CoA = β-hydroxy-β-methylglutaryl-coenzyme A. Source: ; ; ; ; .
Paper: The interaction among gut microbes, the intestinal barrier and short chain fatty acids. Jiayu Ma, et al. Anim Nutr. 2022 Jun;9:159-174. PMC9079705, F2
Pathway figure: Interaction among gut microbes, the intestinal barrier and short chain fatty acids
